Organism: Saccharomyces cerevisiae S288c
Source: YEASTRACT+
Targets: 190 genes: 0 with DNA binding evidence, 190 with expression evidence, 0 with both
Sign: positive means that the factor raises the gene's expression

Microarray analysis - WT vs TF Deletion (indirect evidence; Reimand 2010, PMID 20385592). Strain BY4741; S288C; R1158. Condition: Standard YPD conditions Dataset ewxtracted from The Longhorn Array Database (LAD). Transcription factor gene deletion. Genes positively regulated (108):
YBR089W, GRS1, ARA1, APD1, RIB7, TYR1, ILV6, CCT4, RRP8, DPB4, INO2, SAS4, PRO1, RQC1, GRH1, SMB1, TPA1, VHR2, SAK1, YFL068W, PTR3, SMC2, YGK1, MRH4, THG1,
YGR117C, PUT2, PPE1, GGA2, YCK1, IMP3, EFM4, AGE2, YIL028W, IRR1, ATG36, GZF3, TTI2, OXP1, DBR1, CAP1, MRPL13, HIF1, RTT109, MLO50, ICT1, ERG27, YLR101C, STM1, TOS4,
YLR198C, ENT2, SEC13, TUB4, ADY4, YLR269C, ADE13, VPS38, DCR2, BER1, VMA6, COQ5, URA5, YOX1, YMR027W, FDO1, NUP53, SSO2, DSK2, HAS1, YMR290W-A, SCW10, PSE1, UPA2, STB1,
MRPS18, YNL170W, BNI5, YNL140C, SLM2, PUB1, PYP1, RLP7, RCF2, MRPL50, SEC12, DBP6, MSO1, BRE5, AAD15, WRS1, WHI2, MUM3, NOP58, PRO2, SCD5, YOR342C, MSC6, VTS1, MRS6,
IPL1, PEX25, SWI1, TIF5, MED1, KIN3, HMT1, AAP1

Microarray analysis - WT vs TF Deletion (indirect evidence; Reimand 2010, PMID 20385592). Strain BY4741; S288C; R1158. Condition: Standard YPD conditions Dataset ewxtracted from The Longhorn Array Database (LAD). Transcription factor gene deletion. Genes negatively regulated (82):
SPO23, LDB16, RER1, SHR3, AIT1, YDR095C, ADE8, PKH3, CYC7, MNN1, GPA2, JHD1, RPS24A, ICP55, AIM9, CNN1, ITC1, YGL074C, HOP2, CGR1, MVB12, YGR242W, MPC3, RIE1, YTA7,
SHU1, RPS27B, SMF2, CIA2, SPC97, NOT3, CST6, PDR11, DAL81, YIR042C, NCE101, PRP21, ECM25, ROQ1, YJL132W, APL1, MST1, NNK1, TPK3, YKL162C-A, ECM9, PEP3, PCD1, RFX1, SIR3,
FMP27, TAF8, PML39, YAP1, SPO20, MSS1, RCH1, MRPS8, YNL228W, YNL203C, APC1, YNL171C, THO2, ATP23, CSS3, SDD3, YOR019W, PDR5, FYV12, GPB1, COX10, CQD1, HAL1, OPT2, ARR3,
GEM1, MOH1, PEP1, ECM2, AIM22, MHP1, YFL013W-A

Regulon: CAF4 regulon
Systematic name: YKR036C
Product: Caf4p
